Organism: Homo sapiens

Complexes listed under this subunit:
- [this subunit] x2 [PDB; PDB:2gi7, PDB:7nmu, PDB:5ou7]

Subunit: GP6